IL20RB: innate immunity interactions
Curated in InnateDB. Organism: Homo sapiens.

- Complex of 3 interactors (physical association). saturation binding, fibroblast, kidney cell line, PMID 11163236
- Complex of 3 interactors (physical association). saturation binding, fibroblast, kidney, PMID 11706020
- Complex of 3 interactors (physical interaction). x-ray crystallography, PMID 22232181
- IL20RB interacts with IL19 (physical association). molecular sieving, PMID 14580208
- IL20RB interacts with IL20 (physical association). molecular sieving, PMID 14580208
- IL20RB interacts with IL24 (physical association). saturation binding, fibroblast, kidney, PMID 11706020